scn1ba (ZFIN:ZDB-GENE-060503-604)
GO-CAM causal activity model. Organism: Danio rerio.

Annotated activities:
- scn1ba acts causally upstream of or within sodium ion transport [genetic interaction: PMID 17623064]
Other statements:
- scn1ba (contributes to voltage-gated sodium channel activity) [genetic interaction: PMID 17623064]
- scn1ba (located in plasma membrane) [curator inference: PMID 17623064]
- scn1ba (part of voltage-gated sodium channel complex) [curator inference: PMID 17623064]